Regulon: SufR regulon
Species: Corynebacterium amycolatum SK46
Database: RegPrecise 3
Biological process: Iron-sulfur cluster biogenesis
Effector: Iron-sulfur cluster redox state
Regulator family: ArsR
Regulator locus tag: CORAM0001_0944
Regulog: SufR - Corynebacteriaceae
Regulator type: Transcription factor
Regulation mode: repressor
Size: 7 genes in 1 operons
Method: comparative genomics reconstruction; positions are relative to the first gene's start codon

Regulated operons:
- sufR-sufB-sufD-sufC-sufS-sufU-sufT. Site: TTACGACACAATTATGTTGTCTAA at -119 (score 7). Genes: sufR (CORAM0001_0944): Iron-sulfur cluster biogenesis transcriptional regulator SufR, ArsR family; sufB (CORAM0001_0945): Iron-sulfur cluster assembly protein SufB; sufD (CORAM0001_0946): Iron-sulfur cluster assembly protein SufD; sufC (CORAM0001_0947): Iron-sulfur cluster assembly ATPase protein SufC; sufS (CORAM0001_0948): Cysteine desulfurase (EC 2.8.1.7), SufS subfamily; sufU (CORAM0001_0949): Iron-sulfur cluster assembly scaffold protein; sufT (CORAM0001_0950): Predicted Fe-S cluster assembly protein.
